Metabolic reprogramming of renal cell carcinoma
Metabolic Reprogramming in Urological Tumors: New Perspectives from Tumor Metabolic Phenotypes to Therapeutic Targets. Zhuohang Li, et al. Int J Biol Sci. 2025;21(15). PMC12631189, F2

Metabolic reprogramming of renal cell carcinoma. The hypoxic tumor microenvironment and mTOR signaling upregulate the HIF pathway, promoting lipid deposition and tumor progression through the PHF8-GLUL axis. 2. Promote tumor angiogenesis and metastasis by promoting the expression of VEGFA, PDGFB, and other proteins. 3. Generate lactic acid through the Warburg effect and inhibit pH-dependent iron death through lactate dehydrogenase (LDH)

Candidate Homo sapiens genes, from OCR of the figure and alias matching: PHF8, TEAD1, PDGFB, GLUL, SCARB1
